Dpy19l2 (MGI:MGI:2444662)
Organism: Mus musculus
Type: Gene Ontology causal activity model

Annotated activities:
- Dpy19l2 acts causally upstream of or within spermatid development (results in development of sperm) [mutant phenotype: PMID 22764053]
Other statements:
- Dpy19l2 (located in nuclear inner membrane (part of sperm)) [direct assay: PMID 22764053]